diacylglycerolhomoserine (16:0/18:1(11Z)) (cpd30251) in ModelSEED biochemistry

Formed in:
- S-Adenosyl-L-methionine + 1,2-Diacyl-sn-glycerol (1-hexadecanoyl,2-(11Z)-octadecenoyl, 16:0/18:1(11Z)) <=> H+ + 5-Methylthioadenosine + diacylglycerolhomoserine (16:0/18:1(11Z)) (rxn34841)
Consumed in:
- 3 S-Adenosyl-L-methionine + diacylglycerolhomoserine (16:0/18:1(11Z)) <=> 3 S-Adenosyl-homocysteine + 3 H+ + diacylglyceryl-N,N,N-trimethylhomoserine (16:0/18:1(11Z)) (rxn35135)